Pathway: coenzyme A biosynthesis
Organism: Desulfitobacterium hafniense (strain DSM 10664 / DCB-2)

Class: Cofactor biosynthesis

Sub-pathway: CoA from (R)-pantothenate
Step 1 of 5: Type III pantothenate kinase, gene coaX (Dhaf_0160), UniProt B8FZE5, EC 2.7.1.33
  (R)-pantothenate + ATP = (R)-4'-phosphopantothenate + ADP + H(+) [RHEA:16373]
  Cofactors: NH4(+), K(+)
  Location: Cytoplasm
  Function: Catalyzes the phosphorylation of pantothenate (Pan), the first step in CoA biosynthesis.
  Evidence for the pathway: by sequence model
Step 4 of 5: Phosphopantetheine adenylyltransferase, gene coaD (Dhaf_2411), UniProt B8FTK5, EC 2.7.7.3
  (R)-4'-phosphopantetheine + ATP + H(+) = 3'-dephospho-CoA + diphosphate [RHEA:19801]
  Cofactors: Mg(2+)
  Location: Cytoplasm
  Evidence for the pathway: by sequence model
